Progress of Crude Oil Gasification Technology Assisted by Microorganisms in Reservoirs
Progress of Crude Oil Gasification Technology Assisted by Microorganisms in Reservoirs. Shumin Ni, et al. Microorganisms. 2024 Apr;12(4). PMC11051786, F8

Acetotrophic methanogenic metabolic pathway
